Text mining of the figure suggests these Mus musculus genes: Sirt1, Om, oh, Keap1

Caption: RSV increases the transcriptional activity of Nrf2. Regulation of the expression of antioxidant genes is critical for controlling oxidative stress and maintaining physiological homeostasis. Of the various regulatory pathways, the Keap1-Cul3-Rbx1 axis is the most important regulator of Nrf2 activity []. The Nrf2 pathway is essential for modulating the inflammatory responses and oxidative stress []. Mechanistically, RSV decouples the connection between Nrf2 and its inhibitor Keap1 by increasing the interaction between p62 and Nrf2 []. This leads to increased Nrf2 translocation into the nucleus, resulting in increased transcriptional activity []. Under normal physiological conditions, Keap1 blocks Nrf2 by retaining Nrf2 in the cytoplasm, thereby targeting it for proteasomal degradation. However, oxidative stress affects the structure of Keap1, making it incapable of inhibiting Nrf2 and retaining it in the cytoplasm []. Nrf2 may also be activated by the phosphatidylinositol 3-kinase (PI3K)/protein kinase B (Akt) signaling pathway, particularly in response to RSV []. RSV can also activate the Nrf2/ARE pathway by boosting p38 MAPK and SIRT1/FOXO1 signaling. Therefore, RSV enhances Nrf2 expression and potentiates Nrf2 signaling by changing Nrf2 mediators and its nuclear translocation through blockage of Keap1 []. Figure generated with Biorender (https://biorender.com/accessed on 6 September 2021).
Paper: Resveratrol as an Adjunctive Therapy for Excessive Oxidative Stress in Aging COVID-19 Patients. Min-Tser Liao, et al. Antioxidants (Basel). 2021 Sep;10(9):1440. PMC8471532, F7
Pathway figure: Resveratrol as an Adjunctive Therapy for Excessive Oxidative Stress in Aging COVID-19 Patients
